Scp2, sterol carrier protein 2 (Rattus norvegicus)

Lipid-related gene in the LIPID MAPS Proteome Database (LMP012523). Gene ID 25541. UniProt P11915.

Synonyms: SCPx; NSLIPTR;
Map Location: 5q35
EC Number: 2.3.1.176
Summary: may play a role in intracellular transport of cholesterol [RGD, Feb 2006]
Catalytic Activity: 3-alpha,7-alpha,12-alpha-trihydroxy-5-beta- cholanoyl-CoA + propanoyl-CoA = CoA + 3-alpha,7-alpha,12-alpha- trihydroxy-24-oxo-5-beta-cholestanoyl-CoA.
Function: Mediates in vitro the transfer of all common phospholipids, cholesterol and gangliosides between membranes. May play a role in regulating steroidogenesis.
Similarity: Contains 1 SCP2 domain
Similarity: In the N-terminal section; belongs to the thiolase family
Subcellular Location: Cytoplasm. Mitochondrion. Note=Cytoplasmic in the liver and also associated with mitochondria especially in steroidogenic tissues.
Subcellular Location: Isoform SCP2: Mitochondrion .
Subcellular Location: Isoform SCPx: Peroxisome. Note=Interaction with PEX5 is essential for peroxisomal import
Subunit: Interacts with PEX5
Tissue Specificity: Liver > intestine > brain > lung, colon, stomach, spleen, kidney, heart and ovary.
KEGG pathways: Metabolic pathways; Peroxisome; PPAR signaling pathway; Primary bile acid biosynthesis
BioCyc pathways: bile acid biosynthesis, neutral pathway
GO function: lipid binding (IEA); propanoyl-CoA C-acyltransferase activity (IEA)
GO process: lipid transport (IEA); positive regulation of steroid biosynthetic process (IDA)
GO component: mitochondrion (IEA); peroxisome (IDA)
Domains: SCP2 sterol-binding domain; Thiolase, C-terminal; Thiolase, N-terminal; Thiolase, acyl-enzyme intermediate active site; Thiolase, conserved site; Thiolase-like; Thiolase-like, subgroup